Possible Homo sapiens genes, matched automatically to the figure's text: POLE, SLK, WEE1, MYT1, CDC20, APC, FZR1, PTTG1

Caption: Mitotic roles of Polo-like kinase pathway. Most of the genes in the mitotic of Polo-like kinase pathway were down regulated (green color highlighted) by most of the compounds in the classes of metals and inflammatory mediators, but up regulated by most of the compounds in the classes of antimicrobial, cancer related drugs, pesticides, and PXR mediators.
Paper: Identification of biomarkers that distinguish chemical contaminants based on gene expression profiles. Xiaomou Wei, et al. BMC Genomics. 2014;15:248-248. PMC4051169, F8
Pathway figure: Mitotic roles of Polo-like kinase pathway
